Argininemia (SMP0000357, PW000183)

Organism: Homo sapiens
Category: Metabolite Pathway / Disease

Summary
Argininemia is caused by a mutation in the gene ARG, encoding liver arginase, which hydrolyses arginine to urea and ornithine in the last step of the urea cycle. A defect in liver arginase causes accumulation of ammonia in blood; arginine, creatine, guanidinoacetate, and homoarginine in plasma; urea nitrogen in serum; arginine and homoarginine in spinal fluid; and arginiosuccinate orotic acid, and uracil in urine. Symptoms include ataxia, cerebral atrophy, chorea, jaundice, and seizures.

Reactions
1. Transport: L-Glutamine [Extracellular Space] => L-Glutamine [Cytoplasm]; transporter: Neutral amino acid transporter B(0) (SLC1A5)
2. L-Glutamine + Water => L-Glutamic acid + Ammonia; catalysed by Glutaminase liver isoform, mitochondrial (GLS2); EC 3.5.1.2; in Mitochondrion
3. Transport: L-Aspartic acid [Mitochondrial Matrix] + L-Glutamic acid [Mitochondrial Intermembrane Space] => L-Aspartic acid [Mitochondrial Intermembrane Space] + L-Glutamic acid [Mitochondrial Matrix]; transporter: Calcium-binding mitochondrial carrier protein Aralar1 (SLC25A12)
4. Water + L-Glutamic acid + NAD => Ammonia + Oxoglutaric acid + NADH; catalysed by Glutamate dehydrogenase 1, mitochondrial (GLUD1); EC 1.4.1.3; in Mitochondrial Matrix
5. L-Alanine + Oxoglutaric acid <=> Pyruvic acid + L-Glutamic acid; catalysed by Alanine aminotransferase 1 (GPT); EC 2.6.1.2; in Mitochondrial Matrix
6. L-Aspartic acid + Oxoglutaric acid <=> Oxalacetic acid + L-Glutamic acid; catalysed by Aspartate aminotransferase, mitochondrial (GOT2); in Mitochondrial Matrix
7. Transport: L-Alanine [Extracellular Space] => L-Alanine [Cytoplasm]; transporter: Neutral amino acid transporter A (SLC1A4)
8. Water + Carbon dioxide + Ammonia + 2 Adenosine triphosphate => Phosphoric acid + Carbamoyl phosphate + 2 Adenosine diphosphate; catalysed by Carbamoyl-phosphate synthase [ammonia], mitochondrial (CPS1); EC 6.3.4.16; in Mitochondrial Matrix
9. Carbamoyl phosphate + Ornithine => Citrulline + Phosphate; catalysed by Ornithine carbamoyltransferase, mitochondrial (OTC); EC 2.1.3.3; in Mitochondrial Matrix
10. L-Aspartic acid + Citrulline + Adenosine triphosphate => Adenosine monophosphate + Argininosuccinic acid + Pyrophosphate; catalysed by Argininosuccinate synthase (ASS1); EC 6.3.4.5; in Cytoplasm
11. 2 Argininosuccinic acid => Fumaric acid + L-Arginine; catalysed by Argininosuccinate lyase (ASL); EC 4.3.2.1; in Cytoplasm
12. L-Arginine + Water => Ornithine + Urea; catalysed by Arginase-1 (ARG1); EC 3.5.3.1; in Cytoplasm
13. Transport: 0 Citrulline [Mitochondrial Matrix] + Ornithine [Cytoplasm] => 0 Citrulline [Cytoplasm] + Ornithine [Mitochondrial Matrix]; transporter: Mitochondrial ornithine transporter 1 (SLC25A15)

Linked pathways
Glutamate Metabolism (SMP0000072) via L-Glutamine, Oxoglutaric acid, L-Glutamic acid; D-Arginine and D-Ornithine Metabolism (SMP0000036) via L-Arginine, Ornithine; Histidine Metabolism (SMP0000044) via L-Glutamic acid; Pyrimidine Metabolism (SMP0000046) via L-Glutamine; Alanine Metabolism (SMP0000055) via L-Alanine, Oxoglutaric acid, L-Glutamic acid; Purine Metabolism (SMP0000050) via Ammonia; Citric Acid Cycle (SMP0000057) via Fumaric acid; Aspartate Metabolism (SMP0000067) via L-Aspartic acid; Ammonia Recycling (SMP0000009) via L-Glutamine, Ammonia, L-Glutamic acid; Malate-Aspartate Shuttle (SMP0000129) via Oxoglutaric acid; Gluconeogenesis (SMP0000128) via Oxoglutaric acid; Glucose-Alanine Cycle (SMP0000127) via Oxoglutaric acid, Ammonia, Oxalacetic acid, L-Alanine, L-Glutamic acid; Arginine and Proline Metabolism (SMP0000020) via L-Arginine; Selenoamino Acid Metabolism (SMP0000029) via L-Alanine; Porphyrin Metabolism (SMP0000024) via L-Glutamic acid

Proteins
Aspartate aminotransferase, mitochondrial (GOT2, P00505); Arginase-1 (ARG1, P05089); Carbamoyl-phosphate synthase [ammonia], mitochondrial (CPS1, P31327); Neutral amino acid transporter B(0) (SLC1A5, Q15758); Argininosuccinate lyase (ASL, P04424); Alanine aminotransferase 1 (GPT, P24298); Argininosuccinate synthase (ASS1, P00966); Glutaminase liver isoform, mitochondrial (GLS2, Q9UI32); Mitochondrial ornithine transporter 1 (SLC25A15, Q9Y619); Ornithine carbamoyltransferase, mitochondrial (OTC, P00480); Glutamate dehydrogenase 1, mitochondrial (GLUD1, P00367); Neutral amino acid transporter A (SLC1A4, P43007); Calcium-binding mitochondrial carrier protein Aralar1 (SLC25A12, O75746)

Metabolites
Adenosine diphosphate; Adenosine monophosphate; Adenosine triphosphate; Ammonia; Argininosuccinic acid; Carbamoyl phosphate; Carbon dioxide; Citrulline; Fumaric acid; L-Alanine; L-Arginine; L-Aspartic acid; L-Glutamic acid; L-Glutamine; NAD; NADH; Ornithine; Oxalacetic acid; Oxoglutaric acid; Phosphate; Phosphoric acid; Pyrophosphate; Pyruvic acid; Urea; Water

References
PMID 839368, PMID 2291040, PMID 9762606, PMID 9378897, PMID 12052859, PMID 8702519, PMID 10051606, PMID 10196349, PMID 7896285, PMID 26041762, PMID 8101838, PMID 9119391, PMID 1931970, PMID 15489334, PMID 10620514, PMID 12444921